MNXR203907: reaction in the MetaNetX namespace

Reaction: 2-methylbutanoate [side 1] = 2-methylbutanoate [side 2]
Mass and charge balanced. Transport between compartments.
Compounds:
- 2-methylbutanoate (MNXM9859; chebi:48946), C5H9O2, charge -1, SMILES CCC(C)C(=O)[O-]

The same reaction in each source database:
- VMH 2MBUTtex: 2-methylbutyrate [extracellular] => 2-methylbutyrate [periplasm]
